RHEA:41960: a ganglioside GA2 (d18:1(4E)) + UDP-alpha-D-galactose = a ganglioside GA1 (d18:1(4E)) + UDP + H(+)

Left side:
- a ganglioside GA2 (d18:1(4E)) [N-acetyl-β-D-galactosaminyl-(1→4)-β-D-galactosyl-(1→4)-β-D-glucosylceramide]: CHEBI:27731; formula C39H69N2O18R, charge 0; SMILES *C(=O)N[C@@H](CO[C@@H]1O[C@H](CO)[C@@H](O[C@@H]2O[C@H](CO)[C@H](O[C@@H]3O[C@H](CO)[C@H](O)[C@H](O)[C@H]3NC(C)=O)[C@H](O)[C@H]2O)[C@H](O)[C@H]1O)[C@H](O)/C=C/CCCCCCCCCCCCC
- UDP-alpha-D-galactose [UDP-α-D-galactose(2−)]: CHEBI:66914; formula C15H22N2O17P2, charge -2; SMILES O=c1ccn([C@@H]2O[C@H](COP(=O)([O-])OP(=O)([O-])O[C@H]3O[C@H](CO)[C@H](O)[C@H](O)[C@H]3O)[C@@H](O)[C@H]2O)c(=O)[nH]1
Right side:
- a ganglioside GA1 (d18:1(4E)) [β-D-Gal-(1→3)-β-D-GalNAc-(1→4)-β-D-Gal-(1→4)-β-D-Glc-(1↔1')-Cer]: CHEBI:27938; formula C45H79N2O23R, charge 0; SMILES *C(=O)N[C@@H](CO[C@@H]1O[C@H](CO)[C@@H](O[C@@H]2O[C@H](CO)[C@H](O[C@@H]3O[C@H](CO)[C@H](O)[C@H](O[C@@H]4O[C@H](CO)[C@H](O)[C@H](O)[C@H]4O)[C@H]3NC(C)=O)[C@H](O)[C@H]2O)[C@H](O)[C@H]1O)[C@H](O)/C=C/CCCCCCCCCCCCC
- UDP [UDP(3−)]: CHEBI:58223; formula C9H11N2O12P2, charge -3; SMILES O=c1ccn([C@@H]2O[C@H](COP(=O)([O-])OP(=O)([O-])[O-])[C@@H](O)[C@H]2O)c(=O)[nH]1
- H(+) [hydron]: CHEBI:15378; formula H, charge 1; SMILES [H+]
Reaction SMILES (left to right): *C(=O)N[C@@H](CO[C@@H]1O[C@H](CO)[C@@H](O[C@@H]2O[C@H](CO)[C@H](O[C@@H]3O[C@H](CO)[C@H](O)[C@H](O)[C@H]3NC(C)=O)[C@H](O)[C@H]2O)[C@H](O)[C@H]1O)[C@H](O)/C=C/CCCCCCCCCCCCC.O=C1C=CN([C@@H]2O[C@H](COP(=O)([O-])OP(=O)([O-])O[C@H]3O[C@H](CO)[C@H](O)[C@H](O)[C@H]3O)[C@@H](O)[C@H]2O)C(=O)N1>>*C(=O)N[C@@H](CO[C@@H]1O[C@H](CO)[C@@H](O[C@@H]2O[C@H](CO)[C@H](O[C@@H]3O[C@H](CO)[C@H](O)[C@H](O[C@@H]4O[C@H](CO)[C@H](O)[C@H](O)[C@H]4O)[C@H]3NC(C)=O)[C@H](O)[C@H]2O)[C@H](O)[C@H]1O)[C@H](O)/C=C/CCCCCCCCCCCCC.O=C1C=CN([C@@H]2O[C@H](COP(=O)([O-])OP(=O)([O-])[O-])[C@@H](O)[C@H]2O)C(=O)N1.[H+]
Status: approved, chemically balanced.
Cross-references: MetaCyc RXN-18270
Specific form of: a ganglioside GA2 + UDP-alpha-D-galactose = a ganglioside GA1 + UDP + H(+) (RHEA:78695)

Enzymes curated in Swiss-Prot (4 proteins, 4 organisms):
- Rattus norvegicus (Rat): B3galt4, Beta-1,3-galactosyltransferase 4 (O88178; physiological direction left-to-right; experimental; PMID:9312075)
- Canis lupus familiaris (Dog) (Canis familiaris): B3GALT4, Beta-1,3-galactosyltransferase 4 (Q5TJE8; physiological direction left-to-right; by similarity)
- Homo sapiens (Human): B3GALT4, Beta-1,3-galactosyltransferase 4 (O96024; physiological direction left-to-right; by similarity)
- Mus musculus (Mouse): B3galt4, Beta-1,3-galactosyltransferase 4 (Q9Z0F0; physiological direction left-to-right; by similarity)

Literature: PMID:9582303
